Pathway figure: Genome-Scale Modeling of the Protein Secretory Machinery in Yeast
Paper: Genome-Scale Modeling of the Protein Secretory Machinery in Yeast. Amir Feizi, et al. PLoS One. 2013;8(5):e63284. PMC3646752, F2

Caption: A schematic portray of the yeast secretory machinery including all the possible modification and transport steps. The model covers all the possible PTMs and transport routes of the yeast machinery. The machinery is divided into 16 subsystems (S1–S16). These subsystems are: S1: Translocation; S2: Dolichol pathway; S3: ER glycosylation; S4: Folding; S5: GPI biosynthesis; S6: GPI transfer; S7: ERADC; S8: ERADL; S9: ERADM; S10: COPII; S11: COPI; S12: Golgi processing; S13: LDSV (low density secretory vesicle); S14: HDSV (high density secretory vesicle); S15: CPY pathway; S16: ALP pathway. Each subsystem is shown with an arrow (For the full list of components of each subsystem and the associated template reactions see and ). The model has 8 compartments including endoplasmic reticulum (ER), Golgi, COPI, COPII, vacuole, endosome, membrane and extracellular (shown with vivid blue text beside them). The proteins located in the cell wall are considered to be extracellular proteins. The interaction of the model with the rest of the cell is based on the defined exchange reactions for the metabolic precursors, energy and electron carriers needed for the modification and transport processes in the machinery. The black rectangle around the machinery indicates the virtual system boundary which separates the secretory machinery from the rest of the cell and the exchange reactions are represented by arrows crossing this boundary.
